Organism: Homo sapiens
Source: UniProt tissue, tissue

Members (38):
1. ABCC10, ABCC3, ABCC6, ACE2, BLK, CATIP, CBLL2, CCDC65, CCNB3, CFAP91, GNA13, GOLGA5, HSD17B11, IGF2BP2, MDGA2, MIEN1, PLEKHG4, RGS22, RHOXF1, RHOXF2, RHOXF2B, SEC31B, SLC22A1, SLC22A2, SLC22A3, SLC22A5, SLC22A6, SLC28A2, SLC47A1, SLCO1A2, SLCO1B1, SLCO1B3, SLCO1C1, SLCO4A1, SPMIP5, TXNRD1, WDR77, YJEFN3

Category: Leydig cells